Model Exported from COBRA Toolbox (BioModels MODEL2408040004): Reactions with no subsystem
Organism: an unnamed organism
121 reactions and 15 genes.

- L-Alanine(Extracellular) [extracellular] + Adenosine 5'-triphosphate [cytoplasm] + H2O [cytoplasm] => L-Alanine [cytoplasm] + Adenosine 5'-diphosphate [cytoplasm] + Orthophosphate [cytoplasm]. LALAabc, no gene assigned.
- 2 Adenosine 5'-triphosphate + Ammonia + Bicarbonate <=> 2 Adenosine 5'-diphosphate + Orthophosphate + Carbamoyl phosphate in the cytoplasm. PUR46 (EC 2.4.2.7), no gene assigned.
- L-Alanine(Extracellular) [extracellular] <=> L-Alanine [cytoplasm]. LALAt, no gene assigned.
- 37.195 Adenosine 5'-triphosphate + 0.867 L-Alanine + 0.435 L-Valine + 0.385 L-Threonine + 1.141 L-Cysteine + 0.304 L-Isoleucine + 0.373 L-Asparagine + 0.373 L-Aspartate + 0.417 L-Glutamine + 0.417 L-Glutamate + 0.281 L-Arginine + 0.153 L-Histidine + 0.451 L-Lysine + 0.334 L-Proline + 0.194 L-Methionine + 0.675 Glycine + 0.429 L-Leucine + 0.04 L-Tryptophan + 0.202 L-Tyrosine + 0.25 L-Phenylalanine + 1.141 L-Serine => 37.195 Adenosine 5'-diphosphate + 37.195 Orthophosphate + Protein in the cytoplasm. PROTEIN, no gene assigned.
- 40 Adenosine 5'-triphosphate + 0.031 DNA + 0.21 RNA + 0.563 Protein + 0.093 Phospholipid + 0.0494 Trace components + 0.025 Peptidoglycan + 0.025 Carbohydrate => 40 Adenosine 5'-diphosphate + 40 Orthophosphate + Biomass in the cytoplasm. BIOMASS, no gene assigned.
- BIOMASS [extracellular] <=> Biomass [cytoplasm]. BIOMASSt, no gene assigned.
- 4.425 Adenosine 5'-triphosphate + 1.106 L-Alanine + 1.106 L-Glutamate + 1.106 UDP-N-acetyl-D-glucosamine + 1.106 UDP-N-acetylmuramate + 1.106 D-Alanyl-D-Alanine + 1.106 meso-2,6-Diaminoheptanedioate => 4.425 Adenosine 5'-diphosphate + 4.425 Orthophosphate + 1.106 Uridine 5'-diphosphate + 1.106 D-Alanine + 1.106 Uridine 5'-monophosphate + Peptidoglycan in the cytoplasm. PEPTIDO, no gene assigned.
- H2O + Uridine 5'-diphosphate => Orthophosphate + Uridine 5'-monophosphate in the cytoplasm. PYRM46 (EC 3.5.2.2), no gene assigned.
- L-Valine(Extracellular) [extracellular] + Adenosine 5'-triphosphate [cytoplasm] + H2O [cytoplasm] => Adenosine 5'-diphosphate [cytoplasm] + Orthophosphate [cytoplasm] + L-Valine [cytoplasm]. LVALabc, no gene assigned.
- L-Valine(Extracellular) [extracellular] <=> L-Valine [cytoplasm]. LVALt, no gene assigned.
- L-Threonin(Extracellular) [extracellular] + Adenosine 5'-triphosphate [cytoplasm] + H2O [cytoplasm] => Adenosine 5'-diphosphate [cytoplasm] + Orthophosphate [cytoplasm] + L-Threonine [cytoplasm]. LTHRabc, no gene assigned.
- L-Threonin(Extracellular) [extracellular] <=> L-Threonine [cytoplasm]. LTHRt, no gene assigned.
- L-Cysteine(Extracellular) [extracellular] + Adenosine 5'-triphosphate [cytoplasm] + H2O [cytoplasm] => Adenosine 5'-diphosphate [cytoplasm] + Orthophosphate [cytoplasm] + L-Cysteine [cytoplasm]. LCYSabc, no gene assigned.
- L-Cysteine(Extracellular) [extracellular] <=> L-Cysteine [cytoplasm]. LCYSt, no gene assigned.
- L-Isoleucine(Extracellular) [extracellular] + Adenosine 5'-triphosphate [cytoplasm] + H2O [cytoplasm] => Adenosine 5'-diphosphate [cytoplasm] + Orthophosphate [cytoplasm] + L-Isoleucine [cytoplasm]. LILEabc, no gene assigned.
- L-Isoleucine(Extracellular) [extracellular] <=> L-Isoleucine [cytoplasm]. LILEt, no gene assigned.
- L-Asparagine(Extracellular) [extracellular] + Adenosine 5'-triphosphate [cytoplasm] + H2O [cytoplasm] => Adenosine 5'-diphosphate [cytoplasm] + Orthophosphate [cytoplasm] + L-Asparagine [cytoplasm]. LASNabc, no gene assigned.
- L-Asparagine(Extracellular) [extracellular] <=> L-Asparagine [cytoplasm]. LASNt, no gene assigned.
- L-Aspartate(Extracellular) [extracellular] + Adenosine 5'-triphosphate [cytoplasm] + H2O [cytoplasm] => Adenosine 5'-diphosphate [cytoplasm] + Orthophosphate [cytoplasm] + L-Aspartate [cytoplasm]. LASPabc, no gene assigned.
- L-Aspartate(Extracellular) [extracellular] <=> L-Aspartate [cytoplasm]. LASPt, no gene assigned.
- Adenosine 5'-triphosphate + H2O + L-Aspartate + L-Glutamine => L-Asparagine + L-Glutamate + Pyrophosphate + Adenosine 5'-monophosphate in the cytoplasm. NITROGEN10 (EC 6.3.5.6), encoded by COBRAProtein130 [MELS_1574].
- L-Glutamate(Extracellular) [extracellular] <=> L-Glutamate [cytoplasm]. LGLUt, no gene assigned.
- L-Glutamine(Extracellular) [extracellular] + Adenosine 5'-triphosphate [cytoplasm] + H2O [cytoplasm] => Adenosine 5'-diphosphate [cytoplasm] + Orthophosphate [cytoplasm] + L-Glutamine [cytoplasm]. LGLNabc, no gene assigned.
- L-Glutamine(Extracellular) [extracellular] <=> L-Glutamine [cytoplasm]. LGLNt, no gene assigned.
- H2O + L-Glutamine => L-Glutamate + Ammonia in the cytoplasm. NITROGEN5 (EC 6.3.5.5), no gene assigned.
- L-Glutamate(Extracellular) [extracellular] + Adenosine 5'-triphosphate [cytoplasm] + H2O [cytoplasm] => Adenosine 5'-diphosphate [cytoplasm] + Orthophosphate [cytoplasm] + L-Glutamate [cytoplasm]. LGLUabc, no gene assigned.
- L-Arginine(Extracellular) [extracellular] + Adenosine 5'-triphosphate [cytoplasm] + H2O [cytoplasm] => Adenosine 5'-diphosphate [cytoplasm] + Orthophosphate [cytoplasm] + L-Arginine [cytoplasm]. LARGabc, no gene assigned.
- L-Arginine(Extracellular) [extracellular] <=> L-Arginine [cytoplasm]. LARGt, no gene assigned.
- 2 L-Arginine + 3 Hydron + 4 Oxygen + 3 NADPH => 4 H2O + 3 NADP+ + 2 L-Citrulline + 2 Nitric oxide in the cytoplasm. ASPALA6 (EC 1.14.13.39), encoded by COBRAProtein150 [MELS_0754].
- L-Histidine(Extracellular) [extracellular] + Adenosine 5'-triphosphate [cytoplasm] + H2O [cytoplasm] => Adenosine 5'-diphosphate [cytoplasm] + Orthophosphate [cytoplasm] + L-Histidine [cytoplasm]. LHISabc, no gene assigned.
- L-Histidine(Extracellular) [extracellular] <=> L-Histidine [cytoplasm]. LHISt, no gene assigned.
- L-Lysine(Extracellular) [extracellular] + Adenosine 5'-triphosphate [cytoplasm] + H2O [cytoplasm] => Adenosine 5'-diphosphate [cytoplasm] + Orthophosphate [cytoplasm] + L-Lysine [cytoplasm]. LLYSabc, no gene assigned.
- L-Lysine(Extracellular) [extracellular] <=> L-Lysine [cytoplasm]. LLYSt, no gene assigned.
- L-Proline(Extracellular) [extracellular] + Adenosine 5'-triphosphate [cytoplasm] + H2O [cytoplasm] => Adenosine 5'-diphosphate [cytoplasm] + Orthophosphate [cytoplasm] + L-Proline [cytoplasm]. LPROabc, no gene assigned.
- L-Proline(Extracellular) [extracellular] <=> L-Proline [cytoplasm]. LPROt, no gene assigned.
- L-Methionine(Extracellular) [extracellular] + Adenosine 5'-triphosphate [cytoplasm] + H2O [cytoplasm] => Adenosine 5'-diphosphate [cytoplasm] + Orthophosphate [cytoplasm] + L-Methionine [cytoplasm]. LMETabc, no gene assigned.
- L-Methionine(Extracellular) [extracellular] <=> L-Methionine [cytoplasm]. LMETt, no gene assigned.
- D-Galactose(Extracellular) [extracellular] <=> D-Galactose [cytoplasm]. GALt, no gene assigned.
- Nitrite(Extracellular) [extracellular] => Nitrite [cytoplasm]. NO2t, no gene assigned.
- Nitrogen(Extracellular) [extracellular] => Nitrogen [cytoplasm]. N2t, no gene assigned.
- Carbon dioxide(Extracellular) [extracellular] <=> CO2 [cytoplasm]. CO2t, no gene assigned.
- Ammonia [extracellular] => Ammonia [cytoplasm]. NH3t, no gene assigned.
- Ethanol [cytoplasm] => Ethanol(Extracellular) [extracellular]. ETOHt, no gene assigned.
- Acetoin [cytoplasm] => Acetoin(Extracellular) [extracellular]. ACETOINt, no gene assigned.
- Orthophosphate(Extracellular) [extracellular] <=> Orthophosphate [cytoplasm]. Pi_t, no gene assigned.
- Glycine(Extracellular) [extracellular] <=> Glycine [cytoplasm]. GLYt, no gene assigned.
- L-Leucine(Extracellular) [extracellular] <=> L-Leucine [cytoplasm]. LLEUt, no gene assigned.
- L-Tryptophan(Extracellular) [extracellular] <=> L-Tryptophan [cytoplasm]. LTRPt, no gene assigned.
- L-Tyrosine(Extracellular) [extracellular] <=> L-Tyrosine [cytoplasm]. LTYRt, no gene assigned.
- L-Phenylalanine(Extracellular) [extracellular] <=> L-Phenylalanine [cytoplasm]. LPHEt, no gene assigned.
- L-Serine(Extracellular) [extracellular] <=> L-Serine [cytoplasm]. LSERt, no gene assigned.
- Acetate [cytoplasm] <=> Acetate(Extracellular) [extracellular]. ACt, no gene assigned.
- Butyrate [cytoplasm] <=> Butyrate(Extracellular) [extracellular]. BUt, no gene assigned.
- Pentanoic acid [cytoplasm] <=> PENT [extracellular]. PENTt, no gene assigned.
- acrylate [cytoplasm] <=> acrylate(Extracellular) [extracellular]. ACRt, no gene assigned.
- Hexanoate [cytoplasm] <=> Hexanoate [extracellular]. HEXt, no gene assigned.
- (S)-Malate [cytoplasm] <=> (S)-Malate(Extracelllular) [extracellular]. MALt, no gene assigned.
- Maltose [cytoplasm] <=> Maltose(Extracellular) [extracellular]. MALTt, no gene assigned.
- SUCR [cytoplasm] <=> Sucrose(Extracellular) [extracellular]. SUCRt, no gene assigned.
- Urea [cytoplasm] => Urea [extracellular]. UREAt, no gene assigned.
- Nicotinic acid [cytoplasm] <=> Nicotinic acid(Extracellular) [extracellular]. NAt, no gene assigned.
- Glycolaldehyde [cytoplasm] => Glycolaldehyde(Extracellular) [extracellular]. GLYCALDt, no gene assigned.
- 4-Aminobenzoate(Extracellular) [extracellular] => 4-Aminobenzoate [cytoplasm]. PABAt, no gene assigned.
- Glycerol [cytoplasm] <=> Glycerol(Extracellular) [extracellular]. GLYCt, no gene assigned.
- Formate [cytoplasm] <=> Formate(Extracellular) [extracellular]. FORMt, no gene assigned.
- H2O + CO2 <=> Hydron + Bicarbonate in the cytoplasm. HCO3 (EC 4.2.1.1), encoded by COBRAProtein10 [MELS_0705].
- Hydron [cytoplasm] + NAD+ [cytoplasm] + 2 Reduced ferredoxin [cytoplasm] => 2 Hydron [extracellular] + NADH [cytoplasm] + 2 Oxidized ferredoxin [cytoplasm]. EMP15 (EC 1.18.1.3), no gene assigned.
- 2 Hydron + 2 Reduced ferredoxin <=> Hydrogen + 2 Oxidized ferredoxin in the cytoplasm. EMP17 (EC 1.12.1.4), no gene assigned.
- Pyruvate + 2 Oxidized ferredoxin + CoA <=> CO2 + 2 Hydron + 2 Reduced ferredoxin + Acetyl-CoA in the cytoplasm. PYR8 (EC 1.2.7.1), no gene assigned.
- Reduced ferredoxin + 2 Cob(II)yrinate a,c diamide => Oxidized ferredoxin + 2 Cob(I)yrinate a,c diamide in the cytoplasm. PORCHL39 (EC 2.7.1.177), no gene assigned.
- 2 Oxidized ferredoxin + CoA + 2-Oxobutanoate <=> CO2 + 2 Hydron + 2 Reduced ferredoxin + Propionyl-CoA in the cytoplasm. PYR11 (EC 1.2.7.1), no gene assigned.
- Hydron + NADH + Acryloyl-CoA <=> NAD+ + Propionyl-CoA in the cytoplasm. PROPAN8 (EC 1.3.8.-), no gene assigned.
- acrylate + Propionyl-CoA <=> Propionate + Acryloyl-CoA in the cytoplasm. PROPAN6 (EC 2.8.3.-), no gene assigned.
- D-Lactoyl-CoA <=> H2O + Acryloyl-CoA in the cytoplasm. PROPAN7 (EC 4.2.1.54), no gene assigned.
- Propionate [cytoplasm] <=> Propionate(Extracellular) [extracellular]. PROPt, no gene assigned.
- L-Lactate + Propionyl-CoA <=> Propionate + D-Lactoyl-CoA in the cytoplasm. PROPAN9 (EC 2.8.3.-), no gene assigned.
- Pyruvate + Hydron + Thiamin pyrophosphate <=> CO2 + 2-(alpha-Hydroxyethyl)thiamine diphosphate in the cytoplasm. BUTAN12, no gene assigned.
- CO2 + Hydron + CoA + Methylcorrinoid => H2O + Acetyl-CoA + Corrinoid in the cytoplasm. METHANE1, no gene assigned. ?? Not in metacyc
- H2O + NAD+ + Succinate semialdehyde <=> Hydron + NADH + Succinate in the cytoplasm. TYR3 (EC 1.2.1.16), no gene assigned.
- Hydron + Oxygen + NADPH + phenylacetyl-CoA => H2O + NADP+ + 2-(1,2-epoxy-1,2-dihydrophenyl)acetyl-CoA in the cytoplasm. FAS19 (EC 3.3.2.12), no gene assigned.
- 2-(1,2-epoxy-1,2-dihydrophenyl)acetyl-CoA => 2-oxepin-2(3H)-ylideneacetyl-CoA in the cytoplasm. FAS18 (EC 1.17.1.7), encoded by COBRAProtein61 [MELS_1449].
- H2O + 2-oxepin-2(3H)-ylideneacetyl-CoA => 3-Oxo-5,6-dehydrosuberyl-CoA semialdehyde in the cytoplasm. FAS17 (EC 2.3.1.223), no gene assigned.
- H2O + NADP+ + 3-Oxo-5,6-dehydrosuberyl-CoA semialdehyde => Hydron + NADPH + 3-Oxo-5,6-didehydrosuberyl-CoA in the cytoplasm. FAS16 (EC 4.2.1.17), no gene assigned.
- CoA + 3-Oxo-5,6-didehydrosuberyl-CoA => Acetyl-CoA + 2,3-Didehydroadipyl-CoA in the cytoplasm. FAS15 (EC 1.1.1.35), encoded by COBRAProtein56 [MELS_1025].
- H2O + 2,3-Didehydroadipyl-CoA => 3-hydroxyadipyl-CoA in the cytoplasm. FAS14 (EC 2.3.1.174), encoded by COBRAProtein59 [MELS_0035].
- NAD+ + 3-hydroxyadipyl-CoA => NADH + 3-oxoadipyl-CoA in the cytoplasm. FAS13, encoded by COBRAProtein58 [MELS_1448].
- CoA + 3-oxoadipyl-CoA => Acetyl-CoA + Succinyl-CoA in the cytoplasm. FAS12, no gene assigned.
- Hydron + NADPH + Oxidized thioredoxin => NADP+ + Reduced thioredoxin in the cytoplasm. R636 (EC 1.8.1.9), no gene assigned.
- Hydrogen [cytoplasm] => Hydrogen(Extracellular) [extracellular]. H2t, no gene assigned.
- 2 Hydrogen Peroxide => 2 H2O + Oxygen in the cytoplasm. H2O, no gene assigned.
- Hydrogen Peroxide [cytoplasm] <=> Hydrogen Peroxide(Extracellular) [extracellular]. H2O2t, no gene assigned.
- H2O [cytoplasm] <=> H2O(Extracellular) [extracellular]. H2Ot, no gene assigned.
- H2O(Extracellular) + Cellobiose(Extracellular) => 2 beta-D-Glucose(Extracellular) in the extracellular. SUCR6, no gene assigned.
- beta-D-Glucose(Extracellular) <=> Alpha-D-glucose(Extracellular) in the extracellular. bDGLC, no gene assigned.
- Alpha-D-glucose(Extracellular) [extracellular] <=> Alpha-D-glucose [cytoplasm]. GLCt, no gene assigned.
- H2O + Triphosphate => Orthophosphate + Pyrophosphate in the cytoplasm. PPPi (EC 3.6.1.25), no gene assigned.
- alpha-D-Glucose 6-phosphate <=> beta-D-Glucose 6-phosphate in the cytoplasm. EMP21 (EC 5.3.1.9), encoded by COBRAProtein24 [MELS_0201].
- L-Lactate => D-Lactate in the cytoplasm. EMP18 (EC 5.1.2.1), encoded by COBRAProtein46 [MELS_0101]. Closed in the default model.
- D-Lactate [cytoplasm] <=> D-Lactate(Extracellular) [extracellular]. LACt, no gene assigned.
- Ammonia + acrylate <=> H2O + acrylamide in the cytoplasm. PROPAN5 (EC 3.5.1.4), encoded by COBRAProtein53 [MELS_0329].
- H2O + D-glucono-1,5-lactone => Hydron + D-Gluconate in the cytoplasm. PPP16 (EC 3.1.1.17), no gene assigned.
- Cystathionine => L-Homocysteine + 2-aminoprop-2-enoate in the cytoplasm. NITROGEN11 (EC 4.4.1.13), encoded by COBRAProtein131 [MELS_1685].
- H2O + 2-aminoprop-2-enoate => Pyruvate + Ammonia in the cytoplasm. NITROGEN12, no gene assigned.
- Pyruvate + NAD+ + CoA => CO2 + Hydron + NADH + Acetyl-CoA in the cytoplasm. EMP20 (EC 1.8.1.4), encoded by COBRAProtein48 [MELS_2028]. Closed in the default model.
- Pyruvate + L-Aspartate 4-semialdehyde => H2O + 2S,4S-4-Hydroxy-2,3,4,5-Tetrahydrodipicolinate in the cytoplasm. LYS1 (EC 4.3.3.7), encoded by COBRAProtein167 [MELS_1019].
- H2O + L-Histidinol phosphate => Orthophosphate + L-Histidinol in the cytoplasm. HIS8 (EC 3.1.3.15), no gene assigned.
- 4-Hydroxy-2-ketopimelate => Pyruvate + Succinate semialdehyde in the cytoplasm. TYR1 (EC 4.2.1.51), no gene assigned. ?? Not in metacyc
- H2O + NADP+ + Succinate semialdehyde => Hydron + NADPH + Succinate in the cytoplasm. TYR2 (EC 1.2.1.16), no gene assigned. Closed in the default model.
- H2O + dihydrouracil <=> N-Carbamoyl-beta-alanine in the cytoplasm. PYRM44 (EC 3.5.2.2), encoded by COBRAProtein280 [MELS_0606].
- H2O + Uridine 5'-triphosphate => Orthophosphate + Uridine 5'-diphosphate in the cytoplasm. PYRM47 (EC 3.5.1.6), encoded by COBRAProtein274 [MELS_1782].
- sn-Glycerol 3-phosphate + 0.073 C140_ACP + 0.521 C160_ACP + 0.065 C161_ACP + 0.036 C180_ACP + 0.102 C181_ACP + 0.022 C17CYC_ACP + 0.181 C19CYC_ACP => 1-acylglycerol-3-phosphate + Acyl-carrier protein in the cytoplasm. PL3 (EC 2.7.1.31), no gene assigned.
- 0.073 C140_ACP + 0.521 C160_ACP + 0.065 C161_ACP + 0.036 C180_ACP + 0.102 C181_ACP + 0.022 C17CYC_ACP + 0.181 C19CYC_ACP + 1-acylglycerol-3-phosphate => Acyl-carrier protein + Phosphatidate in the cytoplasm. PL4 (EC 2.7.1.30), no gene assigned.
- Adenosine 5'-triphosphate + H2O + (S)-Malate + CoA => Adenosine 5'-diphosphate + Orthophosphate + CO2 + 4 Hydron + Malonyl-CoA in the cytoplasm. FAS3 (EC 2.3.1.180), no gene assigned. ?? Not in metacyc
- Phenylpyruvate => CO2 + phenylacetaldehyde in the cytoplasm. FAS22 (EC 6.2.1.30), no gene assigned.
- H2O + NAD+ + phenylacetaldehyde <=> NADH + phenylacetate in the cytoplasm. FAS21 (EC 1.14.13.149), no gene assigned.
- Adenosine 5'-triphosphate + CoA + phenylacetate => 3 Hydron + Pyrophosphate + Adenosine 5'-monophosphate + phenylacetyl-CoA in the cytoplasm. FAS20 (EC 5.3.3.18), no gene assigned. Need to check
- 4.403 Adenosine 5'-triphosphate + 0.4103 2'-Deoxyadenosine 5'-triphosphate + 0.4103 Deoxythymidine 5'-triphosphate + 0.459 2'-Deoxyguanosine 5'-triphosphate + 0.459 2'-Deoxycytidine 5'-triphosphate => 4.403 Adenosine 5'-diphosphate + 4.403 Orthophosphate + 3.236 Pyrophosphate + DNA in the cytoplasm. DNA, no gene assigned.
- 2.0494 Adenosine 5'-triphosphate + 0.6671 Uridine 5'-triphosphate + 0.9958 Guanosine 5'-triphosphate + 0.6181 Cytidine 5'-triphosphate => 1.24 Adenosine 5'-diphosphate + 1.24 Orthophosphate + 3.1 Pyrophosphate + RNA in the cytoplasm. RNA, no gene assigned.
- 0.464 Phosphatidylserine + 0.797 Phosphatidylethanolamine => Phospholipid in the cytoplasm. PLIPID, no gene assigned.
- 0.251 NAD+ + 0.217 CoA + 0.224 NADP+ + 0.374 Tetrahydrofolate + 0.365 Flavin mononucleotide + 0.212 Flavin adenine dinucleotide => Trace components in the cytoplasm. TRACE, no gene assigned.
- 3.09 Glycogen + 3.09 Amylopectin => Carbohydrate in the cytoplasm. CARBO, no gene assigned.

Genes: COBRAProtein10, COBRAProtein24, COBRAProtein46, COBRAProtein48, COBRAProtein53, COBRAProtein130, COBRAProtein131, COBRAProtein150, COBRAProtein167, COBRAProtein280, COBRAProtein274, COBRAProtein58, COBRAProtein59, COBRAProtein56, COBRAProtein61